L-oleandrose (cpd24103) in ModelSEED biochemistry

formula C7H14O4, charge 0, mass 162.0; SMILES CO[C@H]1CC(O)O[C@@H](C)[C@@H]1O; InChIKey DBDJCJKVEBFXHG-KQXJUZEQSA-N

MetaCyc CPD-13948

Formed in:
- H2O [inside] + ATP [inside] + L-oleandrose [outside] => ADP [inside] + Phosphate [inside] + H+ [inside] + L-oleandrose [inside] (rxn18414, EC 3.6.3.17)